Caption: Diagram indicating the pathway involved in AngII and TRPV1 signalling, with activation of p38 (MAPK) and p44/42 (ERK) and their inhibition by EMA401 in DRG neurons.
Paper: Mechanisms underlying clinical efficacy of Angiotensin II type 2 receptor (AT2R) antagonist EMA401 in neuropathic pain: clinical tissue and in vitro studies. Uma Anand, et al. Mol Pain. 2015;11:38. PMC4482278, Figure 6
Pathway figure: Diagram indicating the pathway involved in AngII and TRPV1 signalling, with activation of p38 (MAPK) and p44/42 (ERK) and their inhibition by EMA401 in DRG neurons
